Carbonic anhydrase-related protein (gene CA8, UniProt P35219, HMDBP11552); also called CA-VIII, CARP, Carbonic anhydrase VIII

Organism: Homo sapiens
Type: enzyme
General function: Involved in carbonate dehydratase activity
Specific function: Does not have a carbonic anhydrase catalytic activity.
Domains: Carb_anhydrase (PF00194)

Reactions
reaction R00132 (experimental data)

Associated metabolites
Zinc; Carbon dioxide; Water; Hydrogen carbonate; Zonisamide (PMID 19703035, 18537527, 18782051, 17762320, 17582922)

Gene Ontology
Biological process: phosphatidylinositol-mediated signaling; one-carbon metabolic process
Cellular component: cytoplasm
Function: carbonate dehydratase activity; ion binding; hydro-lyase activity; carbon-oxygen lyase activity; cation binding; metal ion binding; binding; catalytic activity; transition metal ion binding; zinc ion binding; lyase activity
Molecular function: carbonate dehydratase activity; zinc ion binding; metal ion binding
Process: cellular metabolic process; metabolic process; one-carbon metabolic process

References
PMID 14702039, PMID 15489334, PMID 8482548, PMID 19360879, PMID 19461874